Reaction: (6Z,9Z,12Z)-octadecatrienoyl-CoA + FAD = FADH2 + 2 H(+) + (2E,6Z,9Z,12Z)-octadecatetraenoyl-CoA
Mass and charge balanced.
Compounds:
- (6Z,9Z,12Z)-octadecatrienoyl-CoA (MNXM1104071; chebi:57363), C39H60N7O17P3S, charge -4, SMILES CCCCC/C=C\C/C=C\C/C=C\CCCCC(=O)SCCNC(=O)CCNC(=O)[C@H](O)C(C)(C)COP(=O)([O-])OP(=O)([O-])OC[C@H]1O[C@@H](N2C=NC3=C2N=CN=C3N)[C@H](O)[C@@H]1OP(=O)([O-])[O-]
- FAD (MNXM1364149; chebi:57692), C27H33N9O15P2, charge 0, SMILES CC1=CC2=C(C=C1C)N(C[C@H](O)[C@H](O)[C@H](O)COP(=O)(O)OP(=O)(O)OC[C@H]1O[C@@H](N3C=NC4=C3N=CN=C4N)[C@H](O)[C@@H]1O)C1=NC(=O)NC(=O)C1=N2
- FADH2 (MNXM1105762; chebi:58307), C27H33N9O15P2, charge -2, SMILES CC1=CC2=C(C=C1C)N(C[C@H](O)[C@H](O)[C@H](O)COP(=O)([O-])OP(=O)([O-])OC[C@H]1O[C@@H](N3C=NC4=C3N=CN=C4N)[C@H](O)[C@@H]1O)C1=C(N2)C(=O)NC(=O)N1
- H(+) (MNXM1; mnx:PROTON), H, charge 1, SMILES [H+]
- (2E,6Z,9Z,12Z)-octadecatetraenoyl-CoA (MNXM744418; chebi:233778), C39H58N7O17P3S, charge -4, SMILES CCCCC/C=C\C/C=C\C/C=C\CC/C=C/C(=O)SCCNC(=O)CCNC(=O)[C@H](O)C(C)(C)COP(=O)([O-])OP(=O)([O-])OC[C@H]1O[C@@H](N2C=NC3=C2N=CN=C3N)[C@H](O)[C@@H]1OP(=O)([O-])[O-]

The same reaction in each source database:
- BiGG: Flavin adenine dinucleotide reduced + 2E,6Z,9Z,12Z-Octadecatetraenoyl Coenzyme A = Flavin adenine dinucleotide oxidized + Gamma-linolenoyl-CoA

Names: Medium-Chain Acyl Coenzyme A Dehydrogenase

Source identifiers: BiGG HMR_3452
MetaNetX MNXR158710
